S1P-S1PR4 pair activation leading to regulatory T-cell differentiation (Human)
Organism: Homo sapiens
Type: Gene Ontology causal activity model
Gene products: NFE2L2, S1PR4

Activities:
1. G protein-coupled receptor activity, enabled by S1PR4 [PMID 10679247]
   occurs in: plasma membrane [PMID 9790765]
   part of: sphingosine-1-phosphate receptor signaling pathway [PMID 10679247]
   small-molecule activator (+): sphingosine 1-phosphate(1-) (located in extracellular region)
   indirectly positively regulates (+) step 2 (NFE2L2 DNA-binding transcription factor activity) [PMID 10679247]
2. DNA-binding transcription factor activity, enabled by NFE2L2 [PMID 20452972]
   occurs in: nucleus [PMID 15601839]
   part of: positive regulation of T-helper 2 cell differentiation [GO_REF:0000024]
Other statements:
- extracellular region